Myo1f (MGI:MGI:107711)
GO-CAM causal activity model. Organism: Mus musculus.

Annotated activities:
- Myo1f acts causally upstream of or within positive regulation of cell migration [mutant phenotype: PMID 17023661]
- Myo1f acts causally upstream of or within negative regulation of cell adhesion [mutant phenotype: PMID 17023661]
- Myo1f acts causally upstream of or within defense response to Gram-positive bacterium [mutant phenotype: PMID 17023661]
- Myo1f acts causally upstream of or within regulation of actin cytoskeleton organization [mutant phenotype: PMID 17023661]
- Myo1f acts causally upstream of or within neutrophil degranulation (occurs in neutrophil) [mutant phenotype: PMID 17023661]
- Myo1f acts causally upstream of or within regulation of innate immune response [mutant phenotype: PMID 17023661]
- Myo1f acts causally upstream of or within neutrophil mediated immunity [mutant phenotype: PMID 17023661]
- Myo1f acts causally upstream of or within response to bacterium [expression pattern: PMID 23012479]
Other statements:
- Myo1f (located in cortical actin cytoskeleton (part of neutrophil)) [direct assay: PMID 17023661]
- Myo1f (part of filamentous actin (part of neutrophil)) [direct assay: PMID 17023661]